EC 4.1.2.9: phosphoketolase (BRENDA) (part 2 of 2)

Rozova, O.N.; Khmelenina, V.N.; Gavletdinova, J.Z.; Mustakhimov, I.I.; Trotsenko, Y.A. Acetate kinase-an enzyme of the postulated phosphoketolase pathway in Methylomicrobium alcaliphilum 20Z (2015), Antonie van Leeuwenhoek, 108, 965-974 .
Organisms: Methylotuvimicrobium alcaliphilum, Methylotuvimicrobium alcaliphilum 20Z
Protein: xfp (G4T4R3) [Methylotuvimicrobium alcaliphilum, Methylotuvimicrobium alcaliphilum 20Z]
Function: metabolism (the phosphoketolase route as a mechanism of acetyl-CoA synthesis provides an advantage to microbes whose carbon assimilation proceeds via de novo formation of the C-C bond. The draft analysis of the Methylomicrobium alcaliphilum genome reveals the open reading frames (ORFs) that encode a putative D-xylulose 5-phosphate/D-fructose 6-phosphate phosphoketolase (XFP, EC 4.1.2.9/EC 4.1.2.22) and acetate kinase (AcK, EC 2.7.2.1). The co-location of the xfp- and ack-like genes in the chromosome indicates that the phosphoketolase pathway in Methylomicrobium alcaliphilum 20Z can represent a pathway for phosphosugars breakdown and an additional source of C2 compounds for acetyl-CoA synthesis) [Methylotuvimicrobium alcaliphilum]
Names used: Xfp [Methylotuvimicrobium alcaliphilum]

Petrareanu, G.; Balasu, M.; Vacaru, A.; Munteanu, C.; Ionescu, A.; Matei, I.; Szedlacsek, S. Phosphoketolases from Lactococcus lactis, Leuconostoc mesenteroides and Pseudomonas aeruginosa Dissimilar sequences, similar substrates but distinct enzymatic characteristics (2014), Appl. Microbiol. Biotechnol., 98, 7855-7867 .
Organisms: Lactococcus lactis subsp. lactis, Lactococcus lactis subsp. lactis IL1403, Leuconostoc mesenteroides subsp. mesenteroides, Leuconostoc mesenteroides subsp. mesenteroides J18, Pseudomonas aeruginosa
Protein: LL1502 (Q9CFH4) [Lactococcus lactis subsp. lactis, Lactococcus lactis subsp. lactis IL1403]; PA3613 (Q9HY13) [Pseudomonas aeruginosa]
Substrates and products: D-Fructose 6-phosphate + phosphate -> Acetyl phosphate + D-erythrose 4-phosphate + H2O (the bifunctional enzyme shows activity with D-fructose 6-phosphate and D-xylulose 5-phosphate. It displays substantially higher preference for D-xylulose 5-phosphate than for D-fructose 6-phosphate) [Pseudomonas aeruginosa, Lactococcus lactis subsp. lactis, Lactococcus lactis subsp. lactis IL1403]; D-Fructose 6-phosphate + phosphate -> Acetyl phosphate + D-erythrose 4-phosphate + H2O (the bifunctional enzyme shows activity with fructose-6-phosphate and D-xylulose 5-phosphate. It displays substantially higher preference for D-xylulose 5-phosphate than for fructose-6-phosphate) [Leuconostoc mesenteroides subsp. mesenteroides, Leuconostoc mesenteroides subsp. mesenteroides J18]; D-Xylulose 5-phosphate + phosphate -> Acetyl phosphate + D-glyceraldehyde 3-phosphate + H2O (the bifunctional enzyme shows activity with D-fructose 6-phosphate and D-xylulose 5-phosphate. It displays substantially higher preference for D-xylulose 5-phosphate than for D-fructose 6-phosphate) [Pseudomonas aeruginosa]; D-Xylulose 5-phosphate + phosphate -> Acetyl phosphate + D-glyceraldehyde 3-phosphate + H2O (the bifunctional enzyme shows activity with D-fructose 6-phosphate and D-xylulose 5-phosphate. It displays substantially higher preference for D-xylulose 5-phosphate than for fructose-6-phosphate) [Lactococcus lactis subsp. lactis, Lactococcus lactis subsp. lactis IL1403]; D-Xylulose 5-phosphate + phosphate -> Acetyl phosphate + D-glyceraldehyde 3-phosphate + H2O (the bifunctional enzyme shows activity with fructose-6-phosphate and D-xylulose 5-phosphate. It displays substantially higher preference for D-xylulose 5-phosphate than for fructose-6-phosphate) [Leuconostoc mesenteroides subsp. mesenteroides, Leuconostoc mesenteroides subsp. mesenteroides J18]
Cofactors: thiamine diphosphate [Leuconostoc mesenteroides subsp. mesenteroides, Pseudomonas aeruginosa, Lactococcus lactis subsp. lactis]
KM: 0.035 mM for D-xylulose 5-phosphate (pH 6.5, 37°C) [Pseudomonas aeruginosa]; 1.76 mM for D-fructose 6-phosphate (pH 6.5, 37°C) [Pseudomonas aeruginosa]; 2.02 mM for D-xylulose 5-phosphate (pH 6.5, 37°C) [Leuconostoc mesenteroides subsp. mesenteroides]; 3.04 mM for D-xylulose 5-phosphate (pH 6.5, 37°C) [Lactococcus lactis subsp. lactis]; 9.89 mM for D-fructose 6-phosphate (pH 6.5, 37°C) [Lactococcus lactis subsp. lactis]; 45.96 mM for D-fructose 6-phosphate (pH 6.5, 37°C) [Leuconostoc mesenteroides subsp. mesenteroides]
kcat: 13.1 s-1 for D-fructose 6-phosphate (pH 6.5, 37°C) [Pseudomonas aeruginosa]; 13.2 s-1 for D-xylulose 5-phosphate (pH 6.5, 37°C) [Pseudomonas aeruginosa]; 44.2 s-1 for D-fructose 6-phosphate (pH 6.5, 37°C) [Leuconostoc mesenteroides subsp. mesenteroides]; 117.8 s-1 for D-fructose 6-phosphate (pH 6.5, 37°C) [Lactococcus lactis subsp. lactis]; 431.8 s-1 for D-xylulose 5-phosphate (pH 6.5, 37°C) [Leuconostoc mesenteroides subsp. mesenteroides]; 587.8 s-1 for D-xylulose 5-phosphate (pH 6.5, 37°C) [Lactococcus lactis subsp. lactis]
kcat/KM: 0.96 mM-1 s-1 for D-fructose 6-phosphate (pH 6.5, 37°C) [Leuconostoc mesenteroides subsp. mesenteroides]; 7.43 mM-1 s-1 for D-fructose 6-phosphate (pH 6.5, 37°C) [Pseudomonas aeruginosa]; 11.9 mM-1 s-1 for D-fructose 6-phosphate (pH 6.5, 37°C) [Lactococcus lactis subsp. lactis]; 193.15 mM-1 s-1 for D-xylulose 5-phosphate (pH 6.5, 37°C) [Lactococcus lactis subsp. lactis]; 213.43 mM-1 s-1 for D-xylulose 5-phosphate (pH 6.5, 37°C) [Leuconostoc mesenteroides subsp. mesenteroides]; 378.62 mM-1 s-1 for D-xylulose 5-phosphate (pH 6.5, 37°C) [Pseudomonas aeruginosa]
Cloning: cloned in a prokaryotic vector, and the encoded protein is expressed in Escherichia coli [Leuconostoc mesenteroides subsp. mesenteroides, Pseudomonas aeruginosa, Lactococcus lactis subsp. lactis]

Sarkar, P.; Roy, A. Molecular cloning, characterization and expression of a gene encoding phosphoketolase from Termitomyces clypeatus (2014), Biochem. Biophys. Res. Commun., 447, 621-625 .
Organisms: Termitomyces clypeatus
Protein: A0A023VSP0
Function: metabolism (key enzyme in pentose metabolism)
Cloning: expressed in Escherichia coli BL21 (DE3)
Application: industry (industrially important enzyme in the production of L-glutamic acid, mevalonate, isoprenoid precursors and isoprene)

Henard, C.A.; Freed, E.F.; Guarnieri, M.T. Phosphoketolase pathway engineering for carbon-efficient biocatalysis (2015), Curr. Opin. Biotechnol., 36, 183-188 .
Organisms: Bifidobacterium animalis subsp. lactis, Bifidobacterium animalis subsp. lactis DSM 101403
Protein: xfp (Q9AEM9) [Bifidobacterium animalis subsp. lactis, Bifidobacterium animalis subsp. lactis DSM 101403]
Substrates and products: D-Fructose 6-phosphate + phosphate -> Acetyl phosphate + D-erythrose 4-phosphate + H2O (the bifunctional enzyme shows activity with D-fructose 6-phosphate and D-xylulose 5-phosphate. It displays substantially higher preference for D-xylulose 5-phosphate than for D-fructose 6-phosphate) [Bifidobacterium animalis subsp. lactis, Bifidobacterium animalis subsp. lactis DSM 101403]; D-Xylulose 5-phosphate + phosphate -> Acetyl phosphate + D-glyceraldehyde 3-phosphate + H2O (the bifunctional enzyme shows activity with D-fructose 6-phosphate and D-xylulose 5-phosphate. It displays substantially higher preference for D-xylulose 5-phosphate than for D-fructose 6-phosphate) [Bifidobacterium animalis subsp. lactis, Bifidobacterium animalis subsp. lactis DSM 101403]
Cloning: overexpression of the Bifidobacterium animalis xfp gene (encoding a phosphoketolase with dual substrate specificity) in a Corynebacterium glutamicum strain that is previously engineered to overproduce L-glutamic acid results in a 14% increase in the L-Glu yield from glucose [Bifidobacterium animalis subsp. lactis]
Application: biotechnology (pathway engineering advances in a high-potential alternative route, the phosphoketolase pathway, which facilitates bypass of pyruvate decarboxylation and enables complete carbon conservation in bioprocesses targeting pentose phosphate pathway and/or acetyl-CoA-derived products) [Bifidobacterium animalis subsp. lactis]
Names used: Xfp [Bifidobacterium animalis subsp. lactis]

Burge, G.; Saulou-Berion, C.; Moussa, M.; Allais, F.; Athes, V.; Spinnler, H.E. Relationships between the use of Embden Meyerhof pathway (EMP) or Phosphoketolase pathway (PKP) and lactate production capabilities of diverse Lactobacillus reuteri strains (2015), J. Microbiol., 53, 702-710 .
Organisms: Limosilactobacillus reuteri, Limosilactobacillus reuteri ATCC 53608, Limosilactobacillus reuteri DSM 200160
Protein: A0A0S4NL98, B3XLJ8 [Limosilactobacillus reuteri]; A0A0S4NL98 [Limosilactobacillus reuteri ATCC 53608]; B3XLJ8 [Limosilactobacillus reuteri DSM 200160]
Substrates and products: D-Xylulose 5-phosphate + phosphate -> Acetyl phosphate + D-glyceraldehyde 3-phosphate + H2O [Limosilactobacillus reuteri, Limosilactobacillus reuteri DSM 200160, Limosilactobacillus reuteri ATCC 53608]
Function: metabolism (lactic acid bacteria produce lactate, acetate, ethanol and carbon dioxide using the phosphoketolase pathway. When fructose is present, the redox balance can be maintained by the production of mannitol, which enables the formation of acetate instead of ethanol. The phosphoketolase has a lower energy yield in the form of ATP compared to that of the Embden-Meyerhof pathway (2 ATP for the Embden-Meyerhof pathway vs. only 1 for the phosphoketolase pathway) but it is used by lactic acid bacteria to ferment pentoses) [Limosilactobacillus reuteri]

Henard, C.A.; Smith, H.K.; Guarnieri, M.T. Phosphoketolase overexpression increases biomass and lipid yield from methane in an obligate methanotrophic biocatalyst (2017), Metab. Eng., 41, 152-158 .
Organisms: Methylotuvimicrobium buryatense, Methylotuvimicrobium buryatense 5GB1S
Natural substrates and products: D-Xylulose 5-phosphate + phosphate -> Acetyl phosphate + D-glyceraldehyde 3-phosphate + H2O (the phosphoketolase pathway functions in heterofermentative bacteria where carbon flux through two sugar catabolic pathways to mixed acids (lactic acid and acetic acid) increases cellular ATP production. This pathway also serves as an alternative route to produce acetyl-CoA that bypasses the CO2 lost through pyruvate decarboxylation in the Embden-Meyerhof-Parnas pathway) [Methylotuvimicrobium buryatense, Methylotuvimicrobium buryatense 5GB1S]
Substrates and products: D-Xylulose 5-phosphate + phosphate -> Acetyl phosphate + D-glyceraldehyde 3-phosphate + H2O [Methylotuvimicrobium buryatense, Methylotuvimicrobium buryatense 5GB1S]
Function: metabolism (the phosphoketolase pathway functions in heterofermentative bacteria where carbon flux through two sugar catabolic pathways to mixed acids (lactic acid and acetic acid) increases cellular ATP production. This pathway also serves as an alternative route to produce acetyl-CoA that bypasses the CO2 lost through pyruvate decarboxylation in the Embden-Meyerhof-Parnas pathway) [Methylotuvimicrobium buryatense]
Source tissue: culture condition:methane-grown cell [Methylotuvimicrobium buryatense]; culture condition:methanol-grown cell [Methylotuvimicrobium buryatense]
Application: biofuel production (overexpression of the PktB isoform leads to a 2fold increase in intracellular acetyl-CoA concentration, and a 2.6fold yield enhancement from methane to microbial biomass and lipids compared to wild-type, increasing the potential for methanotroph lipid-based fuel production) [Methylotuvimicrobium buryatense]; synthesis (given that acetyl-CoA is a key intermediate in several biosynthetic pathways, phosphoketolase overexpression offers a viable strategy to enhance the economics of an array of biological methane conversion processes) [Methylotuvimicrobium buryatense]

Sund, C.J.; Liu, S.; Germane, K.L.; Servinsky, M.D.; Gerlach, E.S.; Hurley, M.M. Phosphoketolase flux in Clostridium acetobutylicum during growth on L-arabinose (2015), Microbiology, 161, 430-440 .
Organisms: Clostridium acetobutylicum
Protein: CA_C1343 (Q97JE3)
Substrates and products: D-Fructose 6-phosphate + phosphate -> Acetyl phosphate + D-erythrose 4-phosphate + H2O (the bifunctional enzyme shows activity with D-fructose 6-phosphate and D-xylulose 5-phosphate); D-Xylulose 5-phosphate + phosphate -> Acetyl phosphate + D-glyceraldehyde 3-phosphate + H2O (the bifunctional enzyme shows activity with D-fructose 6-phosphate and D-xylulose 5-phosphate)
Function: metabolism (mutation of the gene encoding phosphoketolase almost completely abolishes flux through the pentose phosphoketolase pathway during growth on arabinose and results in decreased acetate/butyrate ratios); metabolism (the enzyme is involved in pentose phosphoketolase pathway. This pathway has a primary role in arabinose metabolism of Clostridium acetobutylicum)
Names used: xylulose-5-phosphate/fructose-6-phosphate phosphoketolase

Xiong, W.; Lee, T.C.; Rommelfanger, S.; Gjersing, E.; Cano, M.; Maness, P.C.; Ghirardi, M.; Yu, J. Phosphoketolase pathway contributes to carbon metabolism in cyanobacteria (2015), Nat. Plants, 2, 15187 .
Organisms: Synechocystis sp. PCC 6803
Protein: slr0453 (P74690)
Function: malfunction (disruption of the putative phosphoketolase gene in wild-type Synechocystis leads to a deficiency in acetate production in the dark, indicative of a contribution of the phosphoketolase pathway to heterotrophic metabolism); metabolism (the enzyme is indispensable for acetate production in the dark in all tested genetic backgrounds and nutrient conditions, which supports its physiological role as a phosphoketolase in the central carbon metabolism)
Names used: slr0453

Gupta, R.S.; Nanda, A.; Khadka, B. Novel molecular, structural and evolutionary characteristics of the phosphoketolases from bifidobacteria and Coriobacteriales (2017), PLoS ONE, 12, e0172176 .
Organisms: Bifidobacterium longum
Protein: xfp (Q6R2Q7)
Function: metabolism (members from the order Bifidobacteriales differ from all other organisms in using a unique pathway for carbohydrate metabolism, known as the "bifid shunt", which utilizes the enzyme phosphoketolase to carry out the phosphorolysis of both fructose-6-phosphate and xylulose-5-phosphate. The existence of the bifid shunt allows bifidobacteria to produce more ATP from carbohydrates than through other conventional pathways. In contrast to bifidobacteria, the phosphoketolases found in other organisms (referred to XPK) are able to metabolize primarily xylulose-5-phosphate and show very little activity towards fructose-6-phosphate)
Names used: X5P/F6P phosphoketolase; XFPK

Dele-Osibanjo, T.; Li, Q.; Zhang, X.; Guo, X.; Feng, J.; Liu, J.; Sun, X.; Wang, X.; Zhou, W.; Zheng, P.; Sun, J.; Ma, Y. Growth-coupled evolution of phosphoketolase to improve L-glutamate production by Corynebacterium glutamicum (2019), Appl. Microbiol. Biotechnol., 103, 8413-8425 .
Organisms: Bifidobacterium adolescentis
Substrates and products: D-Fructose 6-phosphate + phosphate -> Acetyl phosphate + D-erythrose 4-phosphate + H2O; D-xylulose 5-phosphate + phosphate -> acetyl phosphate + D-glyceraldehyde 3-phosphate
KM: 9.73 mM for D-fructose 6-phosphate (mutant T2A/I6T, pH 6.5, 30°C); 9.84 mM for D-fructose 6-phosphate (mutant T2A/I6T/H260Y, pH 6.5, 30°C); 9.86 mM for D-fructose 6-phosphate (mutant H260Y, pH 6.5, 30°C); 9.96 mM for D-fructose 6-phosphate (wild-type, pH 6.5, 30°C)
kcat: 1.73 s-1 for D-fructose 6-phosphate (wild-type, pH 6.5, 30°C); 2.71 s-1 for D-fructose 6-phosphate (mutant H260Y, pH 6.5, 30°C); 2.88 s-1 for D-fructose 6-phosphate (mutant T2A/I6T, pH 6.5, 30°C); 3.07 s-1 for D-fructose 6-phosphate (mutant T2A/I6T/H260Y, pH 6.5, 30°C)
kcat/KM: 0.17 mM-1 s-1 for D-fructose 6-phosphate (wild-type, pH 6.5, 30°C); 0.28 mM-1 s-1 for D-fructose 6-phosphate (mutant H260Y, pH 6.5, 30°C); 0.3 mM-1 s-1 for D-fructose 6-phosphate (mutant T2A/I6T, pH 6.5, 30°C); 0.32 mM-1 s-1 for D-fructose 6-phosphate (mutant T2A/I6T/H260Y, pH 6.5, 30°C)
Variants: H260Y (47.8% increase in vmax compared to wild-type); T2A/I6T (59.1% increase in vmax compared to wild-type); T2A/I6T/H260Y (73.3% increase in vmax compared to wild-type)
Cloning: expression in Corynebacterium glutamicum
Application: synthesis (expression of mutant T2A/I6T/H260 in Corynebacterium glutamicum Z188 results in 16.67% and 18.19% improvement in L-glutamate titer and yield, respectively, compared with the wildtype)
Names used: FXPK

Kruesemann, J.L.; Lindner, S.N.; Dempfle, M.; Widmer, J.; Arrivault, S.; Debacker, M.; He, H.; Kubis, A.; Chayot, R.; Anissimova, M.; Marliere, P.; Cotton, C.A.R.; Bar-Even, A. Artificial pathway emergence in central metabolism from three recursive phosphoketolase reactions (2018), FEBS J., 285, 4367-4377.
Organisms: Bifidobacterium adolescentis, Bifidobacterium adolescentis ATCC 15703
Protein: BAD_0687 (A1A185) [Bifidobacterium adolescentis, Bifidobacterium adolescentis ATCC 15703]
Natural substrates and products: D-Xylulose 5-phosphate + phosphate -> Acetyl phosphate + D-glyceraldehyde 3-phosphate + H2O [Bifidobacterium adolescentis, Bifidobacterium adolescentis ATCC 15703]
Substrates and products: D-Fructose 6-phosphate + phosphate -> Acetyl phosphate + D-erythrose 4-phosphate + H2O [Bifidobacterium adolescentis, Bifidobacterium adolescentis ATCC 15703]; D-sedoheptulose 7-phosphate + phosphate -> acetyl phosphate + D-ribose 5-phosphate + H2O [Bifidobacterium adolescentis, Bifidobacterium adolescentis ATCC 15703]
KM: 6.7 mM for D-xylulose 5-phosphate (at pH and °C) [Bifidobacterium adolescentis]; 22.7 mM for D-fructose 6-phosphate (at pH 7.5 and 30°C) [Bifidobacterium adolescentis]; 68.1 mM for D-sedoheptulose 7-phosphate (at pH 7.5 and 30°C) [Bifidobacterium adolescentis]
kcat: 3.5 s-1 for D-sedoheptulose 7-phosphate (at pH 7.5 and 30°C) [Bifidobacterium adolescentis]; 10.5 s-1 for D-fructose 6-phosphate (at pH 7.5 and 30°C) [Bifidobacterium adolescentis]; 17.8 s-1 for D-xylulose 5-phosphate (at pH 7.5 and 30°C) [Bifidobacterium adolescentis]
Cloning: expressed in an Escherichia coli SIJ488 strain deleted in transketolase and glucose 6-phosphate dehydrogenase [Bifidobacterium adolescentis]
Purification: Ni-TED column chromatography [Bifidobacterium adolescentis]
Names used: PKT [Bifidobacterium adolescentis]

Scheidig, A.J.; Horvath, D.; Szedlacsek, S.E. Crystal structure of a xylulose 5-phosphate phosphoketolase. Insights into the substrate specificity for xylulose 5-phosphate (2019), J. Struct. Biol., 207, 85-102.
Organisms: Lactococcus lactis subsp. lactis, Lactococcus lactis subsp. lactis IL1403
Protein: LL1502 (Q9CFH4) [Lactococcus lactis subsp. lactis, Lactococcus lactis subsp. lactis IL1403]
Natural substrates and products: D-Xylulose 5-phosphate + phosphate -> Acetyl phosphate + D-glyceraldehyde 3-phosphate + H2O [Lactococcus lactis subsp. lactis, Lactococcus lactis subsp. lactis IL1403]
Substrates and products: D-Fructose 6-phosphate + phosphate -> Acetyl phosphate + D-erythrose 4-phosphate + H2O [Lactococcus lactis subsp. lactis, Lactococcus lactis subsp. lactis IL1403]; D-Xylulose 5-phosphate + phosphate -> Acetyl phosphate + D-glyceraldehyde 3-phosphate + H2O (preferred substrate) [Lactococcus lactis subsp. lactis, Lactococcus lactis subsp. lactis IL1403]
Cofactors: thiamine diphosphate (dependent on) [Lactococcus lactis subsp. lactis]
Metals and ions: Mg2+ (contains Mg2+) [Lactococcus lactis subsp. lactis]
Subunits: homodimer (small angle X-ray scattering) [Lactococcus lactis subsp. lactis]
Crystal structure: enzyme in complex with thiamine diphosphate [Lactococcus lactis subsp. lactis]
Names used: X5P-specific phosphoketolase [Lactococcus lactis subsp. lactis]; XPK [Lactococcus lactis subsp. lactis]; xylulose 5-phosphate phosphoketolase [Lactococcus lactis subsp. lactis]

Bergman, A.; Hellgren, J.; Moritz, T.; Siewers, V.; Nielsen, J.; Chen, Y. Heterologous phosphoketolase expression redirects flux towards acetate, perturbs sugar phosphate pools and increases respiratory demand in Saccharomyces cerevisiae (2019), Microb. Cell Fact., 18, 25.
Organisms: Bifidobacterium breve
Natural substrates and products: D-Fructose 6-phosphate + phosphate -> Acetyl phosphate + D-erythrose 4-phosphate + H2O; D-Xylulose 5-phosphate + phosphate -> Acetyl phosphate + D-glyceraldehyde 3-phosphate + H2O
Function: physiological function (the expression of the enzyme in yeast diverts a relatively small part of its glycolytic flux towards acetate formation, which has a significant impact on intracellular sugar phosphate levels and on cell energetics. The elevated acetate flux increases the ATP-requirement for ion homeostasis and need for respiratory assimilation, which leads to an increased production of CO2)
Cloning: expressed in Saccharomyces cerevisiae strain CEN.PK 113-5D. Enzyme expression increases respiration and reduce biomass yield during glucose consumption in batch and chemostat cultivations. Enzyme expression increases transcription of genes related to the glyoxylate cycle, the tricarboxylic acid cycle and respiration, while expression of genes related to ethanol and acetate formation is reduced
Names used: XFPK

Bruinsma, L.; Martin-Pascual, M.; Kurnia, K.; Tack, M.; Hendriks, S.; van Kranenburg, R.; Dos Santos, V.A.P.M. Increasing cellular fitness and product yields in Pseudomonas putida through an engineered phosphoketolase shunt (2023), Microb. Cell Fact., 22, 14.
Organisms: Bifidobacterium breve, Bifidobacterium breve DSM 21213
Natural substrates and products: D-Xylulose 5-phosphate + phosphate -> Acetyl phosphate + D-glyceraldehyde 3-phosphate + H2O [Bifidobacterium breve, Bifidobacterium breve DSM 21213]
Substrates and products: D-Fructose 6-phosphate + phosphate -> Acetyl phosphate + D-erythrose 4-phosphate + H2O [Bifidobacterium breve, Bifidobacterium breve DSM 21213]
Cloning: expressed in Pseudomonas putida strain KT2440. The introduction of the phosphoketolase shunt in Pseudomonas putida KT2440 can improve biomass formation on glycerol and xylose, consuming less substrate in the process, and can increase the cellular fitness of Pseudomonas putida, enabling it to reach higher cell densities and growth rates [Bifidobacterium breve]
Names used: XFPK [Bifidobacterium breve]

Bachhar, A.; Jablonsky, J. A new insight into role of phosphoketolase pathway in Synechocystis sp. PCC 6803 (2020), Sci. Rep., 10, 22018.
Organisms: Synechocystis sp. PCC 6803
Natural substrates and products: D-Xylulose 5-phosphate + phosphate -> Acetyl phosphate + D-glyceraldehyde 3-phosphate + H2O
Substrates and products: D-Fructose 6-phosphate + phosphate -> Acetyl phosphate + D-erythrose 4-phosphate + H2O; D-sedoheptulose 7-phosphate + phosphate -> acetyl phosphate + D-ribose 5-phosphate + H2O (low affinity substrate); D-Xylulose 5-phosphate + phosphate -> Acetyl phosphate + D-glyceraldehyde 3-phosphate + H2O (preferred substrate); neglected isoform PKET2 of Synechocystis is responsible for the residual flux via PKET pathway
Function: metabolism (the enzyme plays a crucial role under autotrophic ambient CO2 condition by mitigating the decarboxylation occurring in oxidative pentose phosphate pathway and conversion of pyruvate to acetyl CoA linked to Embden-Meyerhof-Parnas glycolysis under the carbon scarce environment. Isoform PKET2 has a positive impact on growth rate in turbulent, carbon scarce environment)
Names used: PKET1 (isoform); PKET2 (isoform)